PNPO (pyridoxamine 5-phosphate oxidase)
Signalling relations curated in SPIKE. Organism: Homo sapiens.

Upstream: MYC activates (+) PNPO by transcription regulation. MYC putative target genes [Zeller 2006, PMID 17093053]
Interacts with: KPNA5 (IP) [PMID 16713569]; KPNA6 (IP) [PMID 16713569]